Text mining of the figure suggests these Homo sapiens genes: PTEN, GRB2, TSC1, CS, PC, UNK, TSC2, F2, RHEB, LPA, FAS, ELOVL6, PKLR, CD36

Caption: Insulin resistance mechanism and potential sites of vanadium activity. Red dashed arrows indicate changes in phosphorylation sequence of the insulin signaling cascade. Red solid lines imply inhibition of the signaling or actions. Red crosses indicate loss of action. Purple boxes represent gluconeogenesis activation. Yellow boxes depict the free fatty acid uptake. Blue boxes indicate over-stimulation of SREBP1c. Orange boxes represent the MAPK pathway. Red boxes are critical phosphatases. Blue boxes show inflammation pathways. Black boxes with yellow V are critical points or potential sites of vanadium activity
Paper: Vanadium in Biological Action: Chemical, Pharmacological Aspects, and Metabolic Implications in Diabetes Mellitus. Samuel Treviño, et al. Biol Trace Elem Res. 2019;188(1):68-98. PMC6373340, F5
Pathway figure: Insulin resistance mechanism and potential sites of vanadium activity
